Reactions of EC class 1.20.4 outside named pathways (BKMS-react)

- arsenate reductase (glutathione/glutaredoxin) (EC 1.20.4.1); arsenate reductase (thioredoxin) (EC 1.20.4.4): arsenate + thioredoxin = arsenite + thioredoxin disulfide + H2O
   note: natural substrates
   ids: SABIO-RK 13362; BRENDA BR49274
- arsenate reductase (glutathione/glutaredoxin) (EC 1.20.4.1): Arsenate ion + Glutaredoxin <=> Arsenite + Glutaredoxin disulfide
   note: natural substrates
   ids: KEGG R05747
- mycoredoxin (EC 1.20.4.3): arseno-mycothiol + mycoredoxin = arsenite + mycothiol-mycoredoxin disulfide
   note: natural substrates
   ids: BRENDA BR49160
- arsenate reductase (glutathione/glutaredoxin) (EC 1.20.4.1): arsenate + glutathione + glutaredoxin = arsenite + a glutaredoxin-glutathione disulfide + H2O
   note: natural substrates, generic
   ids: BRENDA BR47619